MNXR144481: D-alanine--D-alanine ligase

Reaction: D-alanine (MNXM1105731) + ATP (MNXM3) + (R)-3-phenyllactate (MNXM726662) = D-Alanyl-D-phenyllactate (MNXM167539) + ADP (MNXM40333) + phosphate (MNXM9)
Not balanced or not checked.
EC numbers: 6.3.2.4 (D-alanine--D-alanine ligase)

The same reaction in each source database:
- SABIO-RK 9611: ATP + D-Alanine + Phenyllactate = ADP + Phosphate + D-Alanyl-D-phenyllactate
